DNA polymerase sigma (gene PAPD7, UniProt Q5XG87, HMDBP11873, locus 5p15); also called DNA polymerase kappa, LAK-1, PAP-associated domain-containing protein 7, Terminal uridylyltransferase 5, Topoisomerase-related function protein 4-1, TUTase 5, TRF4-1

Organism: Homo sapiens
EC: 2.7.7.19, 2.7.7.-
Specific function: DNA polymerase, probably involved in DNA repair. May play a role in sister chromatid cohesion. Does not play a role in replication-dependent histone mRNA degradation.

Reactions:
Deoxynucleoside triphosphate + DNA(n) = Pyrophosphate + DNA(n + 1) (experimental data)

Pathways:
Nucleotide Excision Repair (SMP00478); RNA degradation (map03018)

Associated metabolites:
Pyrophosphate

Gene Ontology:
Biological process: mitotic chromosome condensation; double-strand break repair; sister chromatid cohesion; response to drug; cell division; DNA replication
Cellular component: nucleus
Molecular function: SMC family protein binding; DNA-directed DNA polymerase activity; metal ion binding; DNA binding